1,2,5,6-dibenzanthracene
Danio rerio, Comparative Toxicogenomics Database, MeSH C026486

1,2,5,6-dibenzanthracene results in increased expression of protein:
- cyp1a (PMID 29094189)

Effects on cell and tissue processes:
- 1,2,5,6-dibenzanthracene affects body morphogenesis, in Embryo, Nonmammalian (PMID 35033653)
- [1,2,5,6-dibenzanthracene affects larval development] which affects caudal fin development, in Body Regions (PMID 29094189)
- [1,2,5,6-dibenzanthracene affects larval behavior] which affects chemosensory behavior (PMID 29094189)
- 1,2,5,6-dibenzanthracene affects embryo development, in Embryo, Nonmammalian (PMID 29094189, 35033653)
- 1,2,5,6-dibenzanthracene affects embryo development, in Embryo, Nonmammalian, Mouth (PMID 35033653)
- 1,2,5,6-dibenzanthracene affects embryo development, in Embryo, Nonmammalian, Yolk Sac (PMID 35033653)
- 1,2,5,6-dibenzanthracene affects embryo development, in Embryo, Nonmammalian, Tail (PMID 35033653)
- [1,2,5,6-dibenzanthracene affects embryo development] which affects hatching, in Embryo, Nonmammalian (PMID 35033653)
- [1,2,5,6-dibenzanthracene affects embryo development] which affects head development, in Embryo, Nonmammalian, Head (PMID 35033653)
- [1,2,5,6-dibenzanthracene affects embryo development] which affects locomotion, in Embryo, Nonmammalian (PMID 35033653)
- [1,2,5,6-dibenzanthracene affects embryo development] which affects pericardium development, in Embryo, Nonmammalian, Pericardium (PMID 35033653)
- 1,2,5,6-dibenzanthracene results in decreased embryo development, in Embryo, Nonmammalian (PMID 36585251)
- 2-methyl-2H-pyrazole-3-carboxylic acid (2-methyl-4-o-tolylazophenyl)amide inhibits the reaction [1,2,5,6-dibenzanthracene results in decreased embryo development], in Embryo, Nonmammalian (PMID 36585251)
- 1,2,5,6-dibenzanthracene affects larval behavior (PMID 29094189)
- [1,2,5,6-dibenzanthracene affects larval behavior] which affects optomotor response (PMID 29094189)
- 1,2,5,6-dibenzanthracene affects larval development, in Body Regions (PMID 29094189)
- [1,2,5,6-dibenzanthracene affects larval development] which affects pigmentation, in Body Regions (PMID 29094189)
